HBB (Homo sapiens): relations recorded in Comparative Toxicogenomics Database
This database curates links between chemicals and genes. Its gene-to-gene pairs are inferred by rule, often only because both genes are linked to the same chemical, so the cited papers may not show a direct effect.

HBB catalyses a step that precedes the step catalysed by IL1B [PMID 29255069].
HBB changes the state of ATP5PF [PMID 15949477, 29255069]; BCL2 [PMID 17136320, 29255069]; BID [PMID 19464277, 23660334, 29255069]; CASP3 [PMID 19464277, 23660334, 26884717, 29255069]; IL2 [PMID 22429591, 29255069]; MMP2 [PMID 11929863, 17561096, 29255069]; PARP1 [PMID 24100277, 29255069]; PRNP [PMID 19697239, 29255069]; PTK2 [PMID 16124896, 17888894, 19464277, 22440610, 22710416, 23660334 and 2 more]; TP53 [PMID 17136320, 22886373, 29255069].
HBB controls consumption of ethanol [PMID 29255069].
HBB controls production of reactive oxygen species [PMID 29255069].
HBB has its expression controlled by COMT [PMID 24141029].
HBB has its state changed by ABCB1 [PMID 23896426, 25728017]; ABCG2 [PMID 23896426, 37660740]; AGL [PMID 24700805, 25679220, 28911973]; AHR [PMID 8738555, 25679220, 28911973]; ALAD [PMID 16341691, 19515364, 20510440, 23896426, 30025905, 30081045]; ALDH2 [PMID 23896426, 28212632]; ATOX1 [PMID 23896426, 32278528]; ATP7A [PMID 11350187, 14985339, 15467011, 15923132, 21336677, 23345593 and 5 more]; ATP7B [PMID 16549536, 23896426, 24368744, 24522273, 32278528]; BACH1 [PMID 23896426, 36096218]; CA1 [PMID 23720494, 23896426]; CLDN3 [PMID 23053666, 23896426]; CLDN4 [PMID 23053666, 23896426]; CYP2A6 [PMID 11376561, 17169984, 18212800]; CYP2D6 [PMID 21402134, 37329354]; CYP2E1 [PMID 11948819, 15051535, 22366341, 37329354]; CYP3A4 [PMID 21402134, 37329354]; CYP3A5 [PMID 21402134, 37329354]; DEK [PMID 25679220, 28558019, 28911973]; EGF [PMID 1502195, 23896426]; ESR1 [PMID 23896426, 25679220, 28911973, 31520823, 31689473]; FAM66C [PMID 25679220, 28911973, 34418280]; FGF21 [PMID 15902306, 25679220, 28911973]; G3BP1 [PMID 25679220, 28911973, 35945655]; GCLC [PMID 23896426].
HBB has its state changed by GCLM [PMID 23896426, 25728017]; GSTT1 [PMID 23896426, 25728017]; HECTD4 [PMID 23896426, 28212632]; HNF1B [PMID 25679220, 28911973, 32623698]; HSPA1B [PMID 16513158, 23896426]; IFNA1 [PMID 16005709, 16568373, 17169984, 23896426]; IFNA13 [PMID 16005709, 16568373, 17169984, 23896426]; IFNG [PMID 16568373, 17169984, 19306086, 23896426]; IGF1 [PMID 25679220, 28911973, 29330302]; IL1A [PMID 1502195, 9278552, 23896426]; IL1B [PMID 1502195, 23896426]; IL6 [PMID 16513158, 20471814, 21333594, 23896426]; INS [PMID 3511099, 7956951, 8725009, 8895337, 9589670, 11162573 and 21 more]; KCND2 [PMID 25679220, 28911973, 34418280]; LEP [PMID 10965932, 23896426]; LPL [PMID 20628023, 25679220, 28911973]; MCOLN1 [PMID 20864526, 23896426]; MIR182 [PMID 22045813, 23896426]; MIR183 [PMID 22045813, 23896426]; MIR23B [PMID 25679220, 28911973, 34418280]; MIR96 [PMID 22045813, 23896426]; MPO [PMID 1666626, 37329354]; MT1A [PMID 22995156, 23896426]; MT2A [PMID 20303360, 21328412, 22005883, 23896426]; MTHFR [PMID 23896426, 24583748].
HBB has its state changed by MYL2 [PMID 23896426, 28212632]; NAT2 [PMID 25679220, 28911973]; NBDY [PMID 23720494, 23896426]; NGB [PMID 19154338, 23896426]; NR0B2 [PMID 22062806, 25679220, 28911973]; NR1I2 [PMID 24204015, 25679220, 26616219, 28911973]; NUPR1 [PMID 16822955, 25679220, 28911973]; PKM [PMID 22574221, 25679220, 28911973]; PON2 [PMID 16185677, 25679220, 28911973]; PPARA [PMID 20404010, 25679220, 28911973]; PPARG [PMID 25679220, 28911973, 32623698]; PPCDC [PMID 23720494, 23896426]; PSEN1 [PMID 21239495, 23896426]; RBP4 [PMID 25679220, 28911973, 31228551]; RETN [PMID 14671216, 25679220, 28911973]; RNASEL [PMID 24651439, 25679220, 28911973]; SCO1 [PMID 21563821, 23896426]; SCO2 [PMID 21563821, 23345593, 23896426]; SELENBP1 [PMID 23720494, 23896426]; SGK2 [PMID 24204015, 25679220, 28911973]; SLC11A2 [PMID 12388109, 19306086, 22562489, 23896426, 25483413, 28904291]; SLC2A1 [PMID 21265952, 23615963, 25679220, 28911973]; SLC30A1 [PMID 18615482, 23896426]; SLC30A2 [PMID 17065149, 17126599, 17349999, 19494234, 19496757, 23896426]; SLC30A3 [PMID 17349999, 23896426].
HBB has its state changed by SLC30A5 [PMID 17234632, 23896426]; SLC30A8 [PMID 16984975, 23896426]; SLC31A1 [PMID 23896426, 25594011, 32278528]; SLC31A2 [PMID 23896426, 24522273]; SLC39A1 [PMID 11301334, 12888280, 14525987, 15322118, 17126599, 23896426 and 1 more]; SLC39A14 [PMID 23896426, 28904291]; SLC39A4 [PMID 12801924, 14709598, 15322118, 17126599, 17202136, 23896426]; SLC39A6 [PMID 12839489, 17126599, 18272141, 23896426]; SLC39A8 [PMID 18390834, 22345571, 23896426, 26102734, 34822840]; SLC47A1 [PMID 23896426, 27871888]; SLC47A2 [PMID 23896426, 27871888]; SLC4A7 [PMID 17687451, 23896426]; SLC5A1 [PMID 23927891, 25679220, 28911973]; SLC8A1 [PMID 10329968, 23896426]; SMIM1 [PMID 23720494, 23896426]; STIM1 [PMID 23896426, 24953315]; TNF [PMID 7532385, 7956951, 16513158, 19306086, 20943792, 22345571 and 3 more]; TNFSF10 [PMID 11750847, 17169984]; TRPC1 [PMID 23896426, 24953315]; TRPM7 [PMID 23896426, 30770447, 32080757]; TRPV5 [PMID 23896426, 23968883]; TRPV6 [PMID 21146870, 23896426, 23968883]; VDR [PMID 19515364, 20692022, 23433214, 23896426]; YWHAZ [PMID 25679220, 28911973, 35945655].
HBB is affected by 1-chloro-2,4-dinitrobenzene [PMID 29267982]; 17beta-estradiol [PMID 17404688]; 2,3,7,8-tetrachlorodibenzodioxine [PMID 15644576, 17101203, 21215274]; 4,4'-sulfonyldiphenol [PMID 34186270]; 5-aza-2'-deoxycytidine [PMID 23973255, 30327826]; 5-fluorouracil [PMID 17169984]; Arsenic Trioxide [PMID 20458559]; Bisphenol B [PMID 34186270]; Copper; Glucose; N(alpha)-methyl-L-tryptophan [PMID 31054353]; N-methyl-N-nitrosourea [PMID 15655799]; Resveratrol [PMID 24526417]; S-Adenosyl-L-methionine [PMID 24141029]; S-adenosyl-L-homocysteine [PMID 24141029]; Vincristine [PMID 23649840]; Zinc deficiency; aflatoxin B1 [PMID 27153756]; benzene [PMID 20036648]; benzene-1,2,4-triol [PMID 21414390, 30327826]; benzo[a]pyrene [PMID 27901495]; bisphenol A [PMID 24552547, 31675489, 32145629]; bisphenol F [PMID 34186270]; cadmium atom [PMID 23369406]; capecitabine [PMID 36183961].
HBB is affected by catechol [PMID 23022512, 24141029, 28552822]; chloromethylisothiazolinone [PMID 29267982]; cinnamaldehyde [PMID 29267982]; ethyl methanesulfonate [PMID 23649840]; flucloxacillin; formaldehyde [PMID 23649840]; furans [PMID 28911973]; hemin [PMID 21414390, 23973255, 24141029, 28552822, 30327826]; hydralazine [PMID 17183730]; hydrogen peroxide [PMID 34581912]; hydroquinone [PMID 21414390, 23973255, 37329354]; ibrutinib; kaempferol [PMID 14691983]; lead(0); methyl methanesulfonate [PMID 15655799, 23649840]; nickel atom [PMID 25583101]; ozone [PMID 35430440]; phenol [PMID 21414390, 23973255]; progesterone [PMID 17404688, 18070364]; quercetin [PMID 14691983]; silicon dioxide [PMID 25895662]; sodium arsenite [PMID 19072884, 29301061]; styrene oxide; tetrathiomolybdate(2-) [PMID 37290678]; trichostatin A [PMID 30327826].
HBB is affected by valproic acid [PMID 17183730, 23665938, 29154799]; zidovudine [PMID 10651068].
HBB is in a complex with GATA2.